MNXR172867: aldehyde dehydrogenase (NAD(+))

Reaction: 2 ALDH (MNXM1100207) + 2 NAD(+) (MNXM8) = Enzyme-ligand complex (MNXM162296)
Not balanced or not checked.
EC numbers: 1.2.1.3 (aldehyde dehydrogenase (NAD(+)))

The same reaction in each source database:
- SABIO-RK 15092: 2 NAD+ + 2 ALDH = Enzyme-ligand complex
